Type: protein
Organism: Homo sapiens

Targets:
[this protein] up-regulates IKBKB by binding. PMID 14743216
[this protein] up-regulates the activity of IKBKE by binding. PMID 18353649
[this protein] up-regulates AKT (protein family) by phosphorylation at Ser473. PMID 21329883
[this protein] up-regulates AKT1 by phosphorylation at Ser473. PMID 21329883
[this protein] up-regulates the activity of CALCOCO2 by phosphorylation. PMID 32034138
[this protein] up-regulates the activity of DDX3X by phosphorylation. PMID 18583960
[this protein] up-regulates the activity of ELF4 by phosphorylation. PMID 24185615
[this protein] up-regulates the activity of HDAC3 by phosphorylation. PMID 32772249
[this protein] up-regulates the activity of HTT by phosphorylation at Ser13. PMID 32757223
[this protein] up-regulates the activity of IKBKB by phosphorylation. PMID 30791439
[this protein] up-regulates the activity of IRF3 by phosphorylation at Ser405, Ser396, Ser386, Ser398, Ser402, Ser385, Thr404. PMID 18440553, PMID 14679297, PMID 24622840
[this protein] up-regulates IRF5 by phosphorylation at Ser293, Ser158. PMID 22412986
[this protein] up-regulates the activity of IRF7 by phosphorylation at Ser479. PMID 22787218
[this protein] up-regulates the activity of METTL3 by phosphorylation. PMID 35172162
[this protein] up-regulates the activity of MTOR by phosphorylation at Ser2159. PMID 32854217
[this protein] up-regulates the activity of NUMA1 by phosphorylation. PMID 26656453
[this protein] up-regulates the activity of NfKb-p65/p50 (complex) by phosphorylation. PMID 15489227
[this protein] up-regulates the activity of OPTN by phosphorylation at Ser177, Ser513, Ser473. PMID 26365381
[this protein] up-regulates the activity of PRPS1 by phosphorylation at Thr228. PMID 34343500
[this protein] up-regulates the activity of PRPS2 by phosphorylation at Thr228. PMID 34343500
[this protein] up-regulates REL by phosphorylation; target in REL/RELA. PMID 16888014
[this protein] up-regulates REL/RELA (complex) by phosphorylation. PMID 16888014
[this protein] up-regulates RELA by phosphorylation at Ser536. PMID 15489227
[this protein] up-regulates the quantity of SIKE1 by phosphorylation at Ser187, Ser185, Ser188, Ser190, Ser133, Ser198. PMID 23649622
[this protein] up-regulates the activity of SLC6A4 by phosphorylation at Ser13. PMID 32757223
[this protein] up-regulates SQSTM1 by phosphorylation at Ser403. PMID 22921120
[this protein] up-regulates STAT6 by phosphorylation at Tyr641, Ser407. PMID 22000020
[this protein] up-regulates the activity of STING1 by phosphorylation at Ser358. PMID 18818105
[this protein] up-regulates the activity of STX17 by phosphorylation at Ser202. PMID 30827897
[this protein] down-regulates the activity of CDC20 by phosphorylation. PMID 33310066
[this protein] down-regulates the activity of CDH1 by phosphorylation. PMID 33310066
[this protein] down-regulates the activity of DDAH2 by phosphorylation at Thr211, Ser253, Ser245, Thr203. PMID 33850055
[this protein] destabilizes MAP3K14 by phosphorylation. PMID 23023393
[this protein] destabilizes NFKBIA by phosphorylation at Ser36. PMID 11815618
[this protein] destabilizes PBXIP1 by phosphorylation at Ser147. PMID 24488098
[this protein] down-regulates the activity of RIPK1 by phosphorylation at Thr189. PMID 30146158
[this protein] down-regulates the quantity of SIKE1 by phosphorylation. PMID 23649622
[this protein] destabilizes TNIP1 by phosphorylation at Ser122, Ser123. PMID 36574265
[this protein] down-regulates the activity of VPS37C by phosphorylation. PMID 21270402

Regulator: TBK1
Identifier: Q9UHD2
Protein name: Serine/threonine-protein kinase TBK1